tetrahydrofolate biosynthesis I

Organism: Arabidopsis thaliana
Source: AraCyc PMN 17

Reactions in order:
1. (7,8-dihydropterin-6-yl)methyl pyrophosphate + 4-aminobenzoate => 7,8-dihydropteroate + pyrophosphate (EC 2.5.1.15; H2PTEROATESYNTH-RXN)
   enzyme: hydroxymethyldihydropterin pyrophosphokinase/ dihydropteroate synthase, encoded by HPPK/DHPS2 (AT1G69190); inhibited by sulfanilamide; located in cytosol; evidence: PMID 17289662. Note: The cDNA encoding a cytosolic form of the bifunctional hydroxymethyldihydropterin pyrophosphokinase/ dihydropteroate synthase (HPPK/DHPS) has been identified and characterized in Arabidopsis thaliana. The enzyme catalyzes two consecutive steps in the tetrahydrofolate biosynthetic pathway, i.e. the diphosphorylation of dihyropterin (HPPK activity) and the following incorporation of p-aminobenzoate (pABA) to finally form dihydropteroate (DHPS avtivity). The molecular function was confirmed by two lines of evidence, first the functional complementation of a yeast mutant and second by characterizing the recombinant protein expressed in and obtained from E. coli. This enzyme is located at a branchpoint of the tetrahydrofolate biosynthesis, therefore considered to have regulating impact on the pathway. The exclusive expression of the enzyme in the developing inflorescence indicates a function in sustaining the high rate of DNA synthesis during this process to boost folate supplies. In addition, a function related to oxidative stress has been proposed due to the decreased germination rate in the corresponding knock-out mutant seed during development. However, the in vivo function of the enzyme remains elusive as its mitochondrial counterpart (mitHPPK/DHPS - At4g3000) is considered to be sufficient to contribute to the folate biosynthesis. Therefore, the cytHPPK/DHPS is considered a unique feature in Arabidopsis probably created by a relatively recent gene duplication [PMID 17289662].
   enzyme: dihydropteroate synthase, encoded by AT2G19180, AT4G30000
2. L-glutamate + 7,8-dihydropteroate + ATP => H+ + 7,8-dihydrofolate monoglutamate + phosphate + ADP (EC 6.3.2.12; DIHYDROFOLATESYNTH-RXN)
   enzyme: dihydrofolate synthetase, encoded by DFA (AT5G41480); located in mitochondrial matrix; evidence: PMID 11752472. Note: The Arabidopsis genome was searched for sequences similar to dihydrofolate synthetase/folylpolyglutamate synthetase (DHFS/FPGS) signatures and four cDNA's were retrieved. The molecular functions of the cDNA's were tested by functional complementing mutant yeasts defect in either DHFS or FPGS activity. Protein extracts from the complemented yeast were used to confirm the specific function of the enzyme in vitro. One of the cDNA's, named AtDFA (At5g41480), encoded for the dihydrofolate synthetase (DHFS) in Arabidopsis thaliana catalyzing the conversion from 7,8-dihydropteroate to 7,8-dihydrofolate but did not exhibit any folypolylglutamate synthase activity [PMID 11752472]. The mitochondrial location of the enzymes marks this compartment as the only one with a complete set of all enzymes involved in folate biosynthesis.
3. a 7,8-dihydrofolate + NADPH + H+ => a tetrahydrofolate + NADP+ (EC 1.5.1.3; DIHYDROFOLATEREDUCT-RXN)
   enzyme: Bifunctional dihydrofolate reductase-thymidylate synthase 2, encoded by AT4G34570
   enzyme: dihydrofolate reductase, encoded by AT2G21550, AT4G24380, AT2G16370

Genes (8): AT1G69190, AT2G19180, AT4G30000, GLA1, THY-2, AT2G21550, AT4G24380, THY-1

Identifier: PWY-6614
Pathway class: Folate Biosynthesis
Part of: superpathway of tetrahydrofolate biosynthesis
Linked pathways: a tetrahydrofolate -> folate polyglutamylation; 5,6,7,8-tetrahydrofolate -> folate polyglutamylation
References: PMID 11001804, 11960743, 12644692, 3067148, 1916088, 12039964, 11752472, 405403, 11744531

Summary:
General Background Tetrahydrofolate (vitamin B9) and its derivatives, commonly termed folates, are essential cofactors that facilitate the transfer of one-carbon units from donor molecules into important biosynthetic pathways leading to methionine, purine, and pyrimidine biosynthesis. Folates also mediate the interconversion of serine and glycine, play a role in histidine catabolism [PMID 11001804], and in plants are also involved in photorespiration, amino acid metabolism and chloroplastic protein biosynthesis [PMID 11960743] [PMID 12644692]. Folates are abundant in green leaves, and folic acid was initially isolated from a large amount (four tons) of spinach leaves. The name folate is derived from the Latin folium (leaf) [PMID 3067148]. Folates are modified by the addition of glutamate moieties conjugated one to another via a series of γ-glutamyl links to form an oligo-γ-glutamyl tail. The polyglutamylated forms are usually preferred by the enzymes that use folates since the turnover rate of those compounds is markedly increased [PMID 9190084]. In addition, in eukaryotic cells the glutamylated forms of folate facilitate the retention of the vitamin within the cell and its subcellular compartments [PMID 1916088]. The product of this pathway, tetrahydropteroyl mono-L-glutamate (tetrahydropteroylmonoglutamate, H4PteGlu1, THF), is merely the parent structure of this large family of coenzymes. Members of the family differ in the oxidation state of the pteridine ring, the character of the one-carbon substituent at the N5 and N10 positions (see folate transformations I), and the number of conjugated glutamate residues (see folate polyglutamylation). About This Pathway This pathway for the de novo biosynthesis of folates is found in bacteria, fungi, and plants. Folates are tripartite molecules and are made up of a pterin, 4-aminobenzoate and L-glutamate moieties. The first two are synthesized from GTP and chorismate, respectively (see pathway 6-hydroxymethyl-dihydropterin diphosphate biosynthesis I for the biosynthesis of the former). The consecutive action of the FolK, FolP, FolC, and FolA enzymes finally produces the final product, tetrahydropteroyl mono-L-glutamate [PMID 12039964]. In plants the pterin moiety is formed from GTP in the cytosol, which couples to pABA (synthesized in plastids) in mitochondria followed by subsequent glutamylation and reduction steps which may take place in cytosol, mitochondria and plastids [PMID 11960743, 11752472]. The recent discovery that folylpolyglutamate synthases are present in cytosol, mitochondria and plastids with each of them encoded by a different gene in Arabidopsis thaliana [PMID 11752472] points to the fact that at least parts of the pathway can be carried out independently in those compartments. In addition to the de novo pathway, many organisms also possess salvage pathways that are used to re-synthesize tetrahydrofolate from breakdown products of folates in the cell, such as 5 or 10-formyl-tetrahydrofolate. About Folates In Animals While plants and many microorganisms can synthesize folate coenzymes by the de novo synthesis pathway, vertebrates are absolutely dependent on nutritional sources, making folate a vitamin. Food folates exist mainly as N5-methyl-tetrahydropteroyl mono-L-glutamate (5-methyl-H4PteGlun) and 10-formyl-tetrahydrofolate mono-L-glutamate (formyl-H4PteGlun) [PMID 405403]. Polyglutamyl folates are hydrolyzed to folylmonoglutamates by γ-glutamyl hydrolase, and metabolized within the enterocyte into 5-methyl-H4PteGlu1. This monoglutamyl folate coenzyme is the plasma form of the vitamin [PMID 13906633, 2736319], and is transported to peripheral tissues where it is demethylated by the vitamin B12-dependent folylpolyglutamate γ-glutamyl hydrolase to monoglutamyl tetrahydrofolate (H4PteGlu1). Insufficient supply of the vitamin in vertebrates leads to anemia in adults, and has been shown to cause neural tube malformation in human embryos [PMID 11744531]. In addition, folate defficiency has been linked to a number of other birth defects, several types of cancer, dementia, affective disorders, Down's syndrom, and serious conditions affecting pregnancy outcome (for a review, see [PMID 11001804]).
